Collagen type XXI trimer
Organism: Homo sapiens
Complex Portal accession: CPX-1762
Also called: Type XXI collagen
Assembly: Homotrimer

Fibril-associated collagen with interrupted triple helices (FACIT). Found in the extracellular matrix component of blood vessel walls and in the cytoplasm of cultured human aortic smooth muscle.

Properties: Triple-helices consisting of about 1000 amino acids per chain forming a coiled coil structure. Each polypeptide forms a left-handed helix which every third residue, glycine, comes into the centre of the superhelix.

Gene Ontology: extracellular matrix structural constituent (GO:0005201); protein binding, bridging (GO:0030674); collagen type XXI trimer (GO:1990320)

Components:
COL21A1 (Collagen alpha-1(XXI) chain, UniProt Q96P44), 3 copies

Evidence: biological system reconstruction evidence based on inference from background scientific knowledge used in manual assertion (ECO:0005547)
References: PMID 1916105, PMID 17876790